CDC42EP3: innate immunity interactions
Curated in InnateDB. Organism: Homo sapiens.

- Phosphorylation of CDC42EP3 by SRPK1 (phosphorylation reaction; SRPK1 as enzyme, CDC42EP3 as enzyme target). protein kinase assay, PMID 23602568